IMP biosynthesis via de novo pathway in Streptococcus pneumoniae (strain CGSP14)

Class: Purine metabolism

Sub-pathway: 5-amino-1-(5-phospho-D-ribosyl)imidazole from N(2)-formyl-N(1)-(5-phospho-D-ribosyl)glycinamide
Step 2 of 2: Phosphoribosylformylglycinamidine cyclo-ligase, gene purM (SPCG_0049), UniProt B2IR37, EC 6.3.3.1
  2-formamido-N(1)-(5-O-phospho-beta-D-ribosyl)acetamidine + ATP = 5-amino-1-(5-phospho-beta-D-ribosyl)imidazole + ADP + phosphate + H(+) [RHEA:23032]
  Location: Cytoplasm
  Evidence for the pathway: by sequence model
